Cpp1p (YBR016W), Cpp2p (YDR210W) and Cpp3p (YDR034W-B) localize to the plasma membrane
Organism: Saccharomyces cerevisiae S288C
Type: Gene Ontology causal activity model

Other statements:
- CPP1 (located in plasma membrane) [direct assay: PMID 38159851]
- CPP2 (located in plasma membrane) [direct assay: PMID 38159851]
- CPP3 (located in plasma membrane) [direct assay: PMID 38159851]

Gene products: CPP1, CPP2, CPP3